Automatic matches of the figure's words to Homo sapiens gene names (unchecked): DPH3, DPH1, DPH2, DPH5

Caption: The diphthamide biosynthetic pathway and the mechanism of diphtheria toxicity.
Paper: C–C bond forming radical SAM enzymes involved in the construction of carbon skeletons of cofactors and natural products. Kenichi Yokoyama, et al. Nat Prod Rep. 2018 Jul 18;35(7):660-694. PMC6051890, Fig. 32
Pathway figure: The diphthamide biosynthetic pathway and the mechanism of diphtheria toxicity
